Organism: Mus musculus

Ligands in cell-cell communication lists:
A0A1L1SV46: listed by OmniPath ligrecextra; PMID 16713569, 16169070
Slit3 (Slit homolog 3 protein): listed by OmniPath ligrecextra; stimulation; PMID 11754167, 31180321, 29504949

Receptor: A0A2I3BR72